A biochemical reaction

## Equation
ATP + Adenosyl cobyrinate hexaamide + (R)-1-Aminopropan-2-ol <=> ADP + Orthophosphate + Adenosyl cobinamide

## Compounds
  ATP (C00002, C10H16N5O13P3)
  ADP (C00008, C10H15N5O10P2)
  Orthophosphate (C00009, H3PO4)
  (R)-1-Aminopropan-2-ol (C03194, C3H9NO)
  Adenosyl cobyrinate hexaamide (C06507, C55H77CoN15O11)
  Adenosyl cobinamide (C06508, C58H84CoN16O11)

## Substrate-product pairs
  ATP / ADP (RC00002)
  Adenosyl cobyrinate hexaamide / Adenosyl cobinamide (RC00090)
  (R)-1-Aminopropan-2-ol / Adenosyl cobinamide (RC00096)

## Pathways
  Porphyrin metabolism (map00860)
  Metabolic pathways (map01100)
  Biosynthesis of cofactors (map01240)

## Modules
  Cobalamin biosynthesis, cobyrinate a,c-diamide => cobalamin (M00122)

The reaction described above: adenosylcobyric acid:(R)-1-aminopropan-2-ol ligase (ADP-forming)
KEGG reaction R07302

## Enzymes
  adenosylcobinamide-phosphate synthase (EC 6.3.1.10)

## Orthologs
  cobalamin biosynthesis protein CobC (cobC1, cobC, K02225)
  adenosylcobinamide-phosphate synthase (cbiB, cobD, K02227)

## Cross-references
  RHEA: 12575
